Organism: Homo sapiens

Regulation collected from pathway and interaction resources:
1. PRKCA (Protein kinase C alpha type) acts on [this gene product] [HPRD, PhosphoPoint, PhosphoSite, iPTMnet, phosphoELM; PMID 12134071, 18577577]
2. PRKCB (Protein kinase C beta type) acts on [this gene product] [HPRD, PhosphoPoint; PMID 12134071]
3. PRKCD (Protein kinase C delta type) acts on [this gene product] [HPRD, PhosphoPoint; PMID 12134071]
4. PRKCE (Protein kinase C epsilon type) acts on [this gene product] [HPRD, PhosphoPoint; PMID 12134071]
5. PRKCG (Protein kinase C gamma type) acts on [this gene product] [HPRD, PhosphoPoint; PMID 12134071]
6. PRKCZ (Protein kinase C zeta type) acts on [this gene product] [HPRD, PhosphoPoint; PMID 12134071]
7. SRC (Proto-oncogene tyrosine-protein kinase Src) acts on [this gene product] [HPRD, HPRD-phos, Li2012, PhosphoPoint, PhosphoSite, SIGNOR, iPTMnet; PMID 9655255]
8. AR (Androgen receptor) regulates transcription of [this gene product] [HTRIdb; PMID 20610535]
9. hsa-miR-497 targets the mRNA of [this gene product] [miRTarBase; PMID 32509208]
10. Phosphorylation at Tyr93 by SRC [HPRD, KEA, Li2012, PhosphoSite, SIGNOR; PMID 9655255]
11. Phosphorylation at Tyr94 by SRC [HPRD, KEA, Li2012, PhosphoSite, SIGNOR; PMID 9655255]
12. Phosphorylation at Tyr125 by SRC [PhosphoSite]
13. Phosphorylation at Ser277 by PRKCA [HPRD, PhosphoSite, phosphoELM]
14. Phosphorylation at Tyr451 by SRC [HPRD, KEA, Li2012, PhosphoSite, SIGNOR; PMID 9655255]
15. Phosphorylation at Tyr453 by SRC [HPRD, KEA, Li2012, PhosphoSite, SIGNOR; PMID 9655255]

Intercellular roles and location: intracellular

Target: AFAP1
Identifier: Q8N556
Protein name: Actin filament-associated protein 1